Ligand: PCDH9
Organism: Homo sapiens
Protein name: Protocadherin-9

Receptors in cell-cell communication lists:
RYK (Inactive tyrosine-protein kinase RYK): listed by NicheNet v1; predicted